MNXR135133: Steroid,hydrogen-donor:oxygen oxidoreductase (21-hydroxylating)

Reaction: AH2 + O2 + Steroid = A + 21-Hydroxysteroid + H2O
Not balanced or not checked.
EC numbers: 1.14.99.10 (Transferred entry: 1.14.14.16)

The same reaction in each source database:
- ModelSEED rxn06102 (Steroid,hydrogen-donor:oxygen oxidoreductase (21-hydroxylating); R02130): O2 + AH2 + Steroid = H2O + A + 21-Hydroxysteroid
